Glycine biosynthesis in Yersinia pseudotuberculosis serotype O:3 (strain YPIII)

Class: Amino-acid biosynthesis

Sub-pathway: glycine from L-serine
Step 1 of 1: Serine hydroxymethyltransferase, gene glyA (YPK_1265), UniProt B1JRX7, EC 2.1.2.1
  (6R)-5,10-methylene-5,6,7,8-tetrahydrofolate + glycine + H2O = (6S)-5,6,7,8-tetrahydrofolate + L-serine [RHEA:15481]
  Cofactors: pyridoxal 5'-phosphate
  Location: Cytoplasm
  Evidence for the pathway: by sequence model
